# PPIH-PRPF4 complex

Organism: Homo sapiens
Source: CORUM
Purification: molecular sieving
Reference: PMID 11823439

USA-CyP forms separate, stable complexes with hPrp18 and hPrp4 in which the active site of the cyclophilin is exposed. (PMID:11823439)

Subunits (2):
- PPIH (peptidylprolyl isomerase H): Peptidyl-prolyl cis-trans isomerase H
- PRPF4 (pre-mRNA splicing tri-snRNP complex factor PRPF4): U4/U6 small nuclear ribonucleoprotein Prp4

Functions: mRNA splicing, via spliceosome
